CITRATE-LYASE (cpd22526) in ModelSEED biochemistry

formula C31H47N8O22P3R2S, charge -2; SMILES *[NH2+][C@@H](COP(=O)([O-])OC[C@H]1O[C@H](O[C@@H]2[C@H](O)[C@@H](COP(=O)([O-])OP(=O)([O-])OCC(C)(C)[C@@H](O)C(=O)NCCC(=O)NCCSC(C)=O)O[C@H]2n2cnc3c(N)ncnc32)[C@H](O)[C@@H]1O)C(*)=O

Synonyms: S-acetyl-O-[2'-(5-phosphoribosyl)-3'-dephospho-CoA]-L-serine(3-) residue; [citrate-oxaloacetate-lyase((pro-3S)-CH2COO-acetate)]; a [citrate (pro-3S)-lyase](acetyl form); a citrate lyase,active; an acetyl-holo [citrate lyase acyl-carrier protein]

MetaCyc CITRATE-LYASE; ChEBI 137976

Formed in:
- S-Acetylphosphopantetheine + DEACETYL-CITRATE-LYASE <=> Phosphopantetheine + CITRATE-LYASE (rxn17476, EC 2.3.1.49)
- ATP + Acetate + DEACETYL-CITRATE-LYASE <=> PPi + AMP + CITRATE-LYASE (rxn19313, EC 6.2.1.22)
- Citrate-Lyase-Citryl-Forms <=> Oxaloacetate + CITRATE-LYASE (rxn19315, EC 4.1.3.34)
- Citrate-Lyase-Citryl-Form <=> Oxaloacetate + CITRATE-LYASE (rxn41880)
- S-Acetylphosphopantetheine + HOLO-CITRATE-LYASE <=> Phosphopantetheine + CITRATE-LYASE (rxn43548, EC 2.3.1.49)
- ATP + Acetate + HOLO-CITRATE-LYASE <=> PPi + AMP + CITRATE-LYASE (rxn48418, EC 6.2.1.22)
Consumed in:
- 6 H2O + CITRATE-LYASE <=> 6 Acetate + DEACETYL-CITRATE-LYASE (rxn19314, EC 3.1.2.16)
- Citrate + CITRATE-LYASE <=> Acetate + Citrate-Lyase-Citryl-Forms (rxn19317, EC 2.8.3.10)
- Citrate + CITRATE-LYASE <=> Acetate + Citrate-Lyase-Citryl-Form (rxn43073, EC 2.8.3.10)
- H2O + CITRATE-LYASE <=> Acetate + H+ (rxn47457, EC 3.1.2.16)